Caption: Proposed metabolic pathway for gilteritinib
Paper: Pharmacokinetic Profile of Gilteritinib: A Novel FLT-3 Tyrosine Kinase Inhibitor. Angela Joubert James, et al. Clin Pharmacokinet. 2020;59(10):1273-1290. PMC7550323, F6
Pathway figure: Proposed metabolic pathway for gilteritinib
